Organism: Homo sapiens

Regulation collected from pathway and interaction resources:
- IFNG (Interferon gamma) acts on [this gene product] [Macrophage; PMID 8811196]
- Signalling regulators without a cited paper, each inhibits [this gene product]: SNCA [Wang]
- FOXO1 (Forkhead box protein O1) induces transcription of [this gene product] [TFactS; PMID 16492665]
- FOXP3 (Forkhead box protein P3) regulates transcription of [this gene product] [HTRIdb; PMID 20554955]
- hsa-miR-451a targets the mRNA of [this gene product] [miRTarBase; PMID 34112884]
- Small molecules without a cited paper, each acts on [this gene product]: 11556711, 25183872, 387447 [CancerDrugsDB]
- Binding partners, no direction known: LSM1 [HPRD, HuRI, SPIKE; PMID 15231747, 17145710]; POMP [HINT, Lit-BM-17, Wang; PMID 15944226, 17948026, 33961781]; PSMA1 [Macrophage, Wang; PMID 9419215]; PSMA2 [Macrophage, SPIKE, Wang; PMID 9419215, 17145710]; PSMA3 [Macrophage, Wang; PMID 9419215]; PSMA4 [BioGRID, Macrophage, Wang; PMID 15303969, 9419215]; PSMA5 [HINT, Macrophage, Wang; PMID 29167449, 31283222, 34045234, 34228444, 9419215]; PSMA6 [HINT, Macrophage, Wang; PMID 17948026, 33961781, 9419215]; PSMA7 [HINT, Macrophage, Wang; PMID 29167449, 31283222, 33961781, 34045234, 34228444, 9419215]; PSMB1 [HINT, Lit-BM-17, Macrophage, SPIKE, Wang; PMID 14733938, 17506986, 17948026, 29167449, 31283222, 33961781, 34045234, 34228444, 9419215, 17145710]; PSMB10 [HINT, Macrophage, Wang; PMID 17948026, 29167449, 31283222, 34045234, 34228444, 9419215]; PSMB2 [HINT, Macrophage, Wang; PMID 29167449, 31283222, 34045234, 34228444, 9419215]; PSMB3 [HINT, Macrophage, Wang; PMID 17948026, 29167449, 31283222, 33961781, 34045234, 34228444, 9419215]; PSMB4 [HINT, Macrophage, Wang; PMID 17948026, 33961781, 9419215]; PSMB5 [Macrophage, Wang; PMID 9419215]; PSMB6 [HINT, Lit-BM-17, Macrophage, Wang; PMID 17948026, 33961781, 11745344, 9419215]; PSMB7 [HINT, Lit-BM-17, Macrophage, SPIKE, Wang; PMID 14733938, 17948026, 20723761, 33961781, 16423992, 9419215, 17145710]; [this gene product] [HINT, HPRD; PMID 17948026, 36949045, 1429565]; PSMB9 [HINT, Lit-BM-17, Macrophage, SPIKE, Wang; PMID 14733938, 17506986, 17948026, 33961781, 9419215, 17145710]; PSMC1 [Macrophage, Wang; PMID 15653075, 9620878, 9741626]; PSMC2 [Macrophage, Wang; PMID 15653075, 9620878, 9741626]; PSMC3 [Macrophage, Wang; PMID 15653075, 9620878, 9741626]; PSMC4 [Macrophage, Wang; PMID 15653075, 9620878, 9741626]; PSMC5 [Macrophage, Wang; PMID 15653075, 9620878, 9741626]; PSMC6 [Macrophage, Wang; PMID 15653075, 9620878, 9741626]; PSMD1 [Macrophage, Wang; PMID 15653075, 9620878, 9741626]; PSMD11 [Macrophage, Wang; PMID 15653075, 9620878, 9741626]; PSMD13 [Macrophage, Wang; PMID 15653075, 9620878, 9741626]; PSMD2 [Macrophage, Wang; PMID 15653075, 9620878, 9741626]; PSMD3 [Macrophage, Wang; PMID 15653075, 9620878, 9741626]
- Binding partners, no direction known: PSMD4 [Macrophage, Wang; PMID 15653075, 9620878, 9741626]; PSMD5 [Macrophage, Wang; PMID 15653075, 9620878, 9741626]; PSMD6 [Macrophage, Wang; PMID 15653075, 9620878, 9741626]; PSMD7 [Macrophage, Wang; PMID 15653075, 9620878, 9741626]; PSMD8 [Macrophage, Wang; PMID 15653075, 9620878, 9741626]; PSME1 [Macrophage, Wang; PMID 15653075]; PSME2 [Macrophage, Wang; PMID 15653075]; TAP1 [HPRD, SPIKE; PMID 15488952, 17145710]; TAP2 [HPRD, SPIKE; PMID 15488952, 17145710]

Intercellular roles and location: intracellular, receptor

Target: PSMB8
Identifier: P28062
Protein name: Proteasome subunit beta type-8